EC 5.1.3.22: L-ribulose-5-phosphate 3-epimerase

Reaction catalysed:
- L-ribulose 5-phosphate = L-xylulose 5-phosphate
Other names: L-xylulose 5-phosphate 3-epimerase
Comments:
- Along with EC 4.1.1.85, this enzyme is involved in a pathway for the utilization of L-ascorbate by Escherichia coli.
Class: Isomerases (EC 5.-.-.-) > Racemases and epimerases (EC 5.1.-.-) > Acting on carbohydrates and derivatives (EC 5.1.3.-)
Rhea reactions: L-ribulose 5-phosphate = L-xylulose 5-phosphate (RHEA:18497)
Pathways recorded on its proteins:
- Cofactor degradation; L-ascorbate degradation; D-xylulose 5-phosphate from L-ascorbate (41)

Swiss-Prot proteins (43 in 42 organisms):
- Escherichia coli (strain 55989 / EAEC): ulaE (B7LCQ7)
- Escherichia coli (strain ATCC 8739 / DSM 1576 / NBRC 3972 / NCIMB 8545 / WDCM 00012 / Crooks): ulaE (B1IT09)
- Escherichia coli (strain K12 / DH10B): ulaE (B1XDU8)
- Escherichia coli (strain K12 / MC4100 / BW2952): ulaE (C4ZR74)
- Escherichia coli (strain K12): sgbU (P37679), ulaE (P39305)
- Escherichia coli (strain SE11): ulaE (B6I2A2)
- Escherichia coli (strain SMS-3-5 / SECEC): ulaE (B1LQL7)
- Escherichia coli (strain UTI89 / UPEC): ulaE (Q1R363)
- Escherichia coli O127:H6 (strain E2348/69 / EPEC): ulaE (B7UQK6)
- Escherichia coli O139:H28 (strain E24377A / ETEC): ulaE (A7ZV68)
- Escherichia coli O157:H7: ulaE (Q8XDI5)
- Escherichia coli O157:H7 (strain EC4115 / EHEC): ulaE (B5Z2K3)
- Escherichia coli O17:K52:H18 (strain UMN026 / ExPEC): ulaE (B7NGD1)
- Escherichia coli O1:K1 / APEC: ulaE (A1AJA2)
- Escherichia coli O45:K1 (strain S88 / ExPEC): ulaE (B7MLK2)
- Escherichia coli O6:H1 (strain CFT073 / ATCC 700928 / UPEC): ulaE (Q8FAI7)
- Escherichia coli O6:K15:H31 (strain 536 / UPEC): ulaE (Q0T9J6)
- Escherichia coli O7:K1 (strain IAI39 / ExPEC): ulaE (B7NTQ3)
- Escherichia coli O8 (strain IAI1): ulaE (B7M9F9)
- Escherichia coli O9:H4 (strain HS): ulaE (A8A7U3)
- Escherichia fergusonii (strain ATCC 35469 / DSM 13698 / CCUG 18766 / IAM 14443 / JCM 21226 / LMG 7866 / NBRC 102419 / NCTC 12128 / CDC 0568-73): ulaE (B7LLX9)
- Haemophilus influenzae (strain ATCC 51907 / DSM 11121 / KW20 / Rd): sgbU (P44990)
- Mycoplasmoides pneumoniae (strain ATCC 29342 / M129 / Subtype 1) (Mycoplasma pneumoniae): ulaE (P75294)
- Salmonella agona (strain SL483): ulaE (B5F3B3)
- Salmonella choleraesuis (strain SC-B67): ulaE (Q57GJ5)
- Salmonella dublin (strain CT_02021853): ulaE (B5FS98)
- Salmonella enteritidis PT4 (strain P125109): ulaE (B5R0R4)
- Salmonella gallinarum (strain 287/91 / NCTC 13346): ulaE (B5R9E4)
- Salmonella heidelberg (strain SL476): ulaE (B4TFD1)
- Salmonella paratyphi A (strain AKU_12601): ulaE (B5BKK5)
- Salmonella paratyphi A (strain ATCC 9150 / SARB42): ulaE (Q5PJ62)
- Salmonella paratyphi B (strain ATCC BAA-1250 / SPB7): ulaE (A9N513)
- Salmonella paratyphi C (strain RKS4594): ulaE (C0Q6F4)
- Salmonella schwarzengrund (strain CVM19633): ulaE (B4TT29)
- Salmonella typhi: ulaE (Q8Z168)
- Salmonella typhimurium (strain LT2 / SGSC1412 / ATCC 700720): ulaE (Q8ZK86)
- Shigella boydii serotype 18 (strain CDC 3083-94 / BS512): ulaE (B2TY69)
- Shigella boydii serotype 4 (strain Sb227): ulaE (Q31TC8)
- Shigella dysenteriae serotype 1 (strain Sd197): ulaE (P0C1B2)
- Shigella flexneri: ulaE (Q83II8)
- Shigella flexneri serotype 5b (strain 8401): ulaE (Q0SX88)
- Shigella sonnei (strain Ss046): ulaE (Q3YUF1)
